erysolin
Homo sapiens, Comparative Toxicogenomics Database, MeSH C073538

Effects on cell and tissue processes:
- erysolin promotes the reaction [Arsenic Trioxide results in decreased positive regulation of cell population proliferation], in Myeloid Progenitor Cells, Cell Line, Tumor (PMID 22922937)
- erysolin inhibits the reaction [[TNF protein results in increased positive regulation of proteasomal protein catabolic process] which results in increased positive regulation of I-kappaB kinase/NF-kappaB signaling], in Myeloid Progenitor Cells, Cell Line, Tumor (PMID 22922937)
- erysolin inhibits the reaction [TNF protein results in increased positive regulation of proteasomal protein catabolic process], in Myeloid Progenitor Cells, Cell Line, Tumor (PMID 22922937)
